# WASH complex
Organism: Homo sapiens
Source: HGNC, mainclass

Members (6):
1. WASHC1, WASHC2A, WASHC2C, WASHC3, WASHC4, WASHC5